dehydro-D-arabinono-1,4-lactone biosynthesis

Organism: Saccharomyces cerevisiae S288C
Source: YeastCyc 27.5

Identifier: PWY3O-6
Synonyms: previously called D-erythroascorbate (erythroascorbate, erythroascorbic acid) biosynthesis
Pathway class: Vitamin Biosynthesis
Evidence: experimental
References: PMID 11153268, 10802179, 11281285, 4555845, 9920381, 17151466, 17097644, 10094636, 369458, 10508108

Summary:
Preliminary note

It should be noted that dehydro-D-arabinono-1,4-lactone has been mistakenly called D-erythroascorbic acid (D-erythroascorbate) in the literature which has been remedied by the International Union of Biochemistry and Molecular Biology (IUBMB) in May 2008.

About the pathway

The biosynthesis of dehydro-D-arabinono-1,4-lactone from D-arabinose has been observed in Saccharomyces cerevisiae and other fungi [PMID 10802179, 11281285]. Since the occurrence of dehydro-D-arabinono-1,4-lactone has been reported in Saccharomyces cerevisiae and the fungus Lypomyces starkeyi its physiological function has been a matter of debate. Dehydro-D-arabinono-1,4-lactone is an analog of L-ascorbate which performs a number of important functions in plants and animals such as an antioxidant, co-factor for Fe-containing enzymes, electron acceptor and controller of developmental processes (reviewed in [PMID 11153268]. 

Although the existence of L-ascorbate has been reported in yeast [PMID 4555845] and the capability of Saccharomyces cerevisiae demonstrated to synthesize vitamin C under certain conditions [PMID 10802179] it is widely acknowledged that Saccharomyces produces dehydro-D-arabinono-1,4-lactone instead. The similarity in molecule structure, pathway sequence and catalyzing enzymes between L-ascorbate biosynthesis (see for example L-ascorbate biosynthesis II (plants, L-gulose pathway)) and dehydro-D-arabinono-1,4-lactone biosynthesis has prompted the isolation, purification and characterization of the corresponding enzymes. 

The first step in the pathway is catalyzed by D-arabinose dehydrogenase (ARA). There are two D-arabinose dehydrogenases characterized in Saccharomyces cerevisiae, the NADP+-dependent enzyme ARA1 [PMID 9920381, 17151466] and the NAD+-dependent dehydrogenase ARA2 [PMID 17097644], the latter characterized as the main contributor in the production of dehydro-D-arabinono-1,4-lactone. The final step in the pathway, the oxidation of D-arabinono-1,4-lactone yielding dehydro-D-arabinono-1,4-lactone is carried out by the D-arabinono-1,4-lactone oxidase (ALO1) [PMID 10094636, 369458, 10508108]. 

The physiological significance of dehydro-D-arabinono-1,4-lactone in Saccharomyces cerevisiae and other fungi is not clear yet and further research is needed to resolve the question. However, it has been shown that dehydro-D-arabinono-1,4-lactone acts as an antioxidant [PMID 10094636, 10508108], has shown vitamin C activity and is therefore considered as a fungal compound with similar properties as L-ascorbate has in plants and animals.

Reaction steps:
1. D-arabinofuranose + NADP+ => D-arabinono-1,4-lactone + NADPH + H+ (EC 1.1.1.427; RXN-8776)
   no enzyme is linked to this step in the database
2. D-arabinofuranose + NAD+ => H+ + NADH + D-arabinono-1,4-lactone (EC 1.1.1.116; D-ARABINOSE-1-DEHYDROGENASE-RXN)
   enzyme: D-arabinose dehydrogenase, encoded by ARA2 (YMR041C); Km NAD+ 4100 µM, D-arabinofuranose 780 µM; evidence: experimental, PMID 17097644
3. oxygen + D-arabinono-1,4-lactone => dehydro-D-arabinono-1,4-lactone + hydrogen peroxide (EC 1.1.3.37; 1.1.3.37-RXN)
   enzyme: D-arabinono-1,4-lactone oxidase, encoded by ALO1 (YML086C); evidence: experimental, PMID 10094636, 369458, 10508108
   follows step 1

Genes (3): ARA2, ALO1, ARA1
